Aldoxime (cpd01729) in ModelSEED biochemistry

formula CH3NOR, charge 1, mass 59.0; SMILES */C=[NH+]/O

Synonyms: Acetaldehyde oxime; Acetaldoxime; Aliphatic aldoxime; an aromatic aldoxime

KEGG C02658; MetaCyc Aromatic-Aldoximes

Formed in:
- 2 NADPH + 2 O2 + 3 H+ + Amino acid <=> 3 H2O + 2 NADP + CO2 + Aldoxime (rxn14155, EC 1.14.13.-)
Consumed in:
- Aldoxime <=> H2O + H+ + R-CN (rxn02030, EC 4.99.1.5)
- CO2 + Aldoxime <=> 2 H+ + 2-Oxoacid oxime (rxn06553, EC 1.14.13.-)
- NADPH + O2 + L-Cysteine + Aldoxime <=> 2 H2O + NADP + S-Alkyl-thiohydroximate (rxn14064, EC 1.14.-.-)